Sncaip (MGI:MGI:1915097)
GO-CAM causal activity model. Organism: Mus musculus.

Annotated activities:
- Sncaip acts causally upstream of or within regulation of neurotransmitter secretion [GO_REF:0000008]
- Sncaip acts causally upstream of or within dopamine metabolic process [GO_REF:0000008]
Other statements:
- Sncaip (located in cytoplasm) [GO_REF:0000008]